Type: protein
Organism: Homo sapiens

Curated causal relations that act on it:
- NSD1 (Histone-lysine N-methyltransferase, H3 lysine-36 specific) increases the expression of [this protein] by transcriptional regulation.
  Evidence (PMID 29156722; Homo sapiens, FaDu cell): We here demonstrate that NSD1 could bind to the promoter regions of [this protein] and activate promoter activity by reducing the binding of H3K27me2 and increasing the binding of H3K36me2 on [this protein] promoter.

Regulated entity: PRB4
Identifier: P10163
Protein name: Basic salivary proline-rich protein 4